# (3R)-3-hydroxyacyl-CoA hydro-lyase
KEGG reaction R09698

[Equation]
(3R)-3-Hydroxyacyl-CoA <=> trans-2,3-Dehydroacyl-CoA + H2O

[Compounds]
  H2O (C00001, H2O)
  trans-2,3-Dehydroacyl-CoA (C00658, C24H37N7O17P3SR)
  (3R)-3-Hydroxyacyl-CoA (C01086, C24H39N7O18P3SR)

[Substrate-product pairs]
  trans-2,3-Dehydroacyl-CoA / (3R)-3-Hydroxyacyl-CoA (RC00770)

[Enzymes]
  enoyl-CoA hydratase 2 (EC 4.2.1.119)

[Orthologs]
  (3R)-3-hydroxyacyl-CoA dehydrogenase / 3a,7a,12a-trihydroxy-5b-cholest-24-enoyl-CoA hydratase / enoyl-CoA hydratase 2 (HSD17B4, K12405): human HSD17B4
  peroxisomal enoyl-CoA hydratase 2 (ECH2, K19658): Arabidopsis ECH2
  enoyl-CoA hydratase (phaJ, K19659)

[Cross-references]
  RHEA: 26529
